Curated chemical-gene interactions, Comparative Toxicogenomics Database
Organism: Homo sapiens

The compound affects the activity of protein:
- DRD2 (PMID 23611293)

Compound: ethyl 4-(4-((2-hydroxy-3-(4-hydroxy-3-((methylsulfonyl)amino)phenoxy)propyl)amino)cyclohexyl)benzoate (MeSH C521336)
